Possible Homo sapiens genes, matched automatically to the figure's text: ACSM3, DLK1, PRKG1, TCHH, GSX2

Caption: Global gene expression of yeast on exogenous addition of homocysteine (5 mM) or cysteine (5 mM) resulted in the up-regulation of several genes. Some of the genes in the glycolysis and the methionine metabolism pathway that were up-regulated are highlighted (in grey).
Paper: Homocysteine- and cysteine-mediated growth defect is not associated with induction of oxidative stress response genes in yeast. Arun Kumar, et al. Biochem J. 2006 May 15;396(Pt 1):61-69. PMC1449999, Scheme 1
Pathway figure: Homocysteine- and cysteine-mediated growth defect is not associated with induction of oxidative stress response genes in yeast
